Relations of Homo sapiens SEMA4G in Comparative Toxicogenomics Database, through Pathway Commons
Pathway Commons computed the links between genes from records about chemicals. Many just mean that two genes share a chemical or a treatment in the cited papers.

SEMA4G has its expression controlled by INS [PMID 28628672].
SEMA4G is affected by 17beta-estradiol [PMID 20106945]; 2,2',5,5'-tetrachlorobiphenyl [PMID 36804509]; 3-isobutyl-1-methyl-7H-xanthine [PMID 28628672]; 4,4'-sulfonyldiphenol [PMID 28628672]; Arsenic [PMID 31135185]; CGP 52608 [PMID 28238834]; Lactic Acid [PMID 30851411]; N(alpha)-methyl-L-tryptophan [PMID 31054353]; acrylamide [PMID 32763439]; aflatoxin B1 [PMID 20106945, 27153756]; aristolochic acid A [PMID 33212167]; benzo[a]pyrene [PMID 27901495, 32234424]; bisphenol A [PMID 21786754, 25181051, 30903817]; caffeine [PMID 35688186]; cisplatin [PMID 27392435]; cobalt dichloride [PMID 19376846, 24386269]; copper(II) sulfate [PMID 19549813]; cyclosporin A [PMID 20106945, 25562108]; dexamethasone [PMID 28628672]; dicrotophos [PMID 28302478]; flame retardant [PMID 27219277]; hydrogen peroxide [PMID 20044591]; indometacin [PMID 28628672]; lead(0) [PMID 28903495]; menadione [PMID 20044591].
SEMA4G is affected by nickel atom [PMID 24768652, 25583101]; paracetamol [PMID 29067470]; perfluorononanoic acid [PMID 32588087]; quercetin [PMID 21632981]; silicon dioxide [PMID 25895662]; sodium arsenite [PMID 29301061]; urethane [PMID 28818685]; valproic acid [PMID 29154799].
SEMA4G is in a complex with RORA.